Pelletierine
KEGG compound C06182

[Properties]
  Formula: C8H15NO
  Exact mass: 141.1154
  Mol weight: 141.21

[Reactions]
  Piperideine + Acetoacetyl-CoA + H2O <=> Pelletierine + CoA + CO2 (R05129)
  Piperideine + Pelletierine <=> L-(+)-Anaferine (R05130)
  Pelletierine <=> N-Methylpelletierine (R05131)

[Pathways]
  Tropane, piperidine and pyridine alkaloid biosynthesis (map00960)
  Biosynthesis of alkaloids derived from ornithine, lysine and nicotinic acid (map01064)
  Metabolic pathways (map01100)
  Biosynthesis of secondary metabolites (map01110)

[Classification]
  Phytochemical compounds > Alkaloids > Alkaloids derived from lysine > Piperidine alkaloids

[Cross-references]
  CAS: 4396-01-4
  PubChem: 8433
  ChEBI: 7952
  KNApSAcK: C00002062
  J-GLOBAL: J113.934G
